# FMN regulon

Organism: Burkholderia mallei ATCC 23344
Source: RegPrecise 3
Regulator type: RNA regulatory element
Size: 1 genes in 1 operons
Method: comparative genomics reconstruction; positions are relative to the first gene's start codon

Regulated operons:
Operon ribB
  Element: TGCGTCTTCAGGGCG... at -290 (score 94)
  ribB (BMA0230): 3,4-dihydroxy-2-butanone 4-phosphate synthase

Biological process: Riboflavin biosynthesis
Effector: Flavin mononucleotide
Regulator family: RF00050
Regulog: FMN - Burkholderia
